Possible Homo sapiens genes, matched automatically to the figure's text: MCU

Caption: mROS formation mediated by MCU-dependent calcium uptake. With the stimulation of oxidative stress, the elevated mCa2+ took up by MCU interrupts energy metabolism causing the generation of mROS while the mROS formation can impact the cell metabolic function in turn. mCa2+ increases the activity of glycerol phosphate dehydrogenase (GPDH), pyruvate dehydrogenase (PDH), isocitrate dehydrogenase (ICDH), and α-ketoglutarate dehydrogenase (α-KGDH) in the TCA cycle, thus promoting mROS production. mtNOS, activated by mCa2+, hampers the conduction of electron, making complexes I and III generate mROS. mPTP opening results in the rupture of the outer membrane and thus causing the release of cytochrome c. Overloaded mCa2+ has an effect on Ca2+-CL binding, inducing the reorganization of membrane components, which causes the high-rate generation of mROS at the ubiquinone level.
Paper: MCU-Dependent mROS Generation Regulates Cell Metabolism and Cell Death Modulated by the AMPK/PGC-1α/SIRT3 Signaling Pathway. Yuxin Wang, et al. Front Med (Lausanne). 2021;8:674986. PMC8299052, F3
Pathway figure: MCU-Dependent mROS Generation Regulates Cell Metabolism and Cell Death Modulated by the AMPK/PGC-1A/SIRT3 Signaling Pathway
